Organism: Rattus norvegicus
Source: CORUM 5.0

Subunits:
Kcnb1
Kcne1
Kcne2
Kcnh2

Complex: Potassium channel complex (Kcnb1, Kcne2, Kcne1, Kcnh2)